# Dh44
Organism: Drosophila melanogaster

Receptors in cell-cell communication lists:
Dh44-R1: listed by FlyPhoneDB, FlyPhoneDB2; other; high rank; annotation
Dh44-R2: listed by FlyPhoneDB, FlyPhoneDB2; other; high rank; annotation